References for The Enterobacterial Cardiolipin Transporter (CLT) Family (TC 2.A.127)
============================================================

Dalebroux, Z.D., M.B. Edrozo, R.A. Pfuetzner, S. Ressl, B.R. Kulasekara, M.P. Blanc, and S.I. Miller. (2015). Delivery of cardiolipins to the Salmonella outer membrane is necessary for survival within host tissues and virulence. Cell Host Microbe 17: 441-451.
Dong, H., Z. Zhang, X. Tang, S. Huang, H. Li, B. Peng, and C. Dong. (2016). Structural insights into cardiolipin transfer from the Inner membrane to the outer membrane by PbgA in Gram-negative bacteria. Sci Rep 6: 30815.
Fan, J., E.M. Petersen, T.R. Hinds, N. Zheng, and S.I. Miller. (2020). Structure of an Inner Membrane Protein Required for PhoPQ-Regulated Increases in Outer Membrane Cardiolipin. mBio 11:.